Left side:
- peroxynitrite: CHEBI:25941; formula NO3, charge -1; SMILES O=NO[O-]
Right side:
- nitrate: CHEBI:17632; formula NO3, charge -1; SMILES O=[N+]([O-])[O-]
Reaction SMILES (left to right): O=NO[O-]>>O=[N+]([O-])[O-]
Status: approved, chemically balanced.

Enzymes curated in Swiss-Prot (56 proteins, 41 organisms):
- Arabidopsis thaliana (Mouse-ear cress): At1g79260, Peroxynitrite isomerase Rv2717c (O64527; physiological direction left-to-right; experimental; PMID:32295384)
- Homo sapiens (Human): THAP4, Peroxynitrite isomerase THAP4 (Q8WY91; physiological direction left-to-right; experimental; PMID:30524950)
- Mycobacterium tuberculosis (strain ATCC 25618 / H37Rv): Rv2717c, Peroxynitrite isomerase 1 (P9WFG7; physiological direction left-to-right; experimental; PMID:32295384); Rv0813c, Peroxynitrite isomerase 2 (P9WFG9; physiological direction left-to-right; by sequence model)
- Arthrobacter sp. (strain FB24): Arth_3010, Peroxynitrite isomerase (A0JZB9; physiological direction left-to-right; by sequence model)
- Bos taurus (Bovine): THAP4, Peroxynitrite isomerase THAP4 (Q2TBI2; physiological direction left-to-right; by similarity)
- Clavibacter michiganensis subsp. michiganensis (strain NCPPB 382): CMM_2499, Peroxynitrite isomerase (A5CTZ4; physiological direction left-to-right; by sequence model)
- Clavibacter sepedonicus (Clavibacter michiganensis subsp. sepedonicus): CMS2734, Peroxynitrite isomerase (B0RAV9; physiological direction left-to-right; by sequence model)
- Frankia alni (strain DSM 45986 / CECT 9034 / ACN14a): FRAAL0948, Peroxynitrite isomerase (Q0RS51; physiological direction left-to-right; by sequence model)
- Frankia casuarinae (strain DSM 45818 / CECT 9043 / HFP020203 / CcI3): Francci3_0452, Peroxynitrite isomerase (Q2JFV4; physiological direction left-to-right; by sequence model)
- Kocuria rhizophila (strain ATCC 9341 / DSM 348 / NBRC 103217 / DC2201): KRH_05750, Peroxynitrite isomerase (B2GIH3; physiological direction left-to-right; by sequence model)
- Leifsonia xyli subsp. xyli (strain CTCB07): Lxx18350, Peroxynitrite isomerase (Q6ADH0; physiological direction left-to-right; by sequence model)
- Micrococcus luteus (strain ATCC 4698 / DSM 20030 / JCM 1464 / CCM 169 / CCUG 5858 / IAM 1056 / NBRC 3333 / NCIMB 9278 / NCTC 2665 / VKM Ac-2230) (Micrococcus lysodeikticus): Mlut_17400, Peroxynitrite isomerase (C5CC85; physiological direction left-to-right; by sequence model)
- Mus musculus (Mouse): Thap4, Peroxynitrite isomerase THAP4 (Q6P3Z3; physiological direction left-to-right; by similarity)
- Mycobacterium avium (strain 104): MAV_0753, Peroxynitrite isomerase 1 (A0QAU0; physiological direction left-to-right; by sequence model); MAV_3611, Peroxynitrite isomerase 2 (A0QIQ0; physiological direction left-to-right; by sequence model)
- Mycobacterium bovis (strain ATCC BAA-935 / AF2122/97): BQ2027_MB2736C, Peroxynitrite isomerase 1 (Q7TY17; physiological direction left-to-right; by sequence model); BQ2027_MB0836C, Peroxynitrite isomerase 2 (Q7U178; physiological direction left-to-right; by sequence model)
- Mycobacterium bovis (strain BCG / Pasteur 1173P2): BCG_0865c, Peroxynitrite isomerase 1 (A1KGU6; physiological direction left-to-right; by sequence model); BCG_2730c, Peroxynitrite isomerase 2 (A1KM55; physiological direction left-to-right; by sequence model)
- Mycobacterium leprae (strain TN): ML1006, Peroxynitrite isomerase (Q9CCB8; physiological direction left-to-right; by sequence model)
- Mycobacterium marinum (strain ATCC BAA-535 / M): MMAR_4871, Peroxynitrite isomerase 1 (B2HH20; physiological direction left-to-right; by sequence model); MMAR_1995, Peroxynitrite isomerase 2 (B2HLY1; physiological direction left-to-right; by sequence model)
- Mycobacterium sp. (strain JLS): Mjls_0408, Peroxynitrite isomerase 1 (A3PTJ4; physiological direction left-to-right; by sequence model); Mjls_4916, Peroxynitrite isomerase 2 (A3Q6A4; physiological direction left-to-right; by sequence model)
- Mycobacterium sp. (strain KMS): Mkms_4620, Peroxynitrite isomerase (A1ULV3; physiological direction left-to-right; by sequence model)
- Mycobacterium sp. (strain MCS): Mmcs_4533, Peroxynitrite isomerase 1 (Q1B397; physiological direction left-to-right; by sequence model); Mmcs_0421, Peroxynitrite isomerase 2 (Q1BEZ2; physiological direction left-to-right; by sequence model)
- Mycobacterium tuberculosis (strain ATCC 25177 / H37Ra): MRA_0823, Peroxynitrite isomerase 2 (A5U0K2; physiological direction left-to-right; by sequence model); MRA_2745, Peroxynitrite isomerase 1 (A5U669; physiological direction left-to-right; by sequence model)
- Mycobacterium tuberculosis (strain CDC 1551 / Oshkosh): MT2790, Peroxynitrite isomerase 2 (P9WFG6; physiological direction left-to-right; by sequence model); MT0834, Peroxynitrite isomerase 1 (P9WFG8; physiological direction left-to-right; by sequence model)
- Mycobacterium ulcerans (strain Agy99): MUL_0429, Peroxynitrite isomerase 1 (A0PLC0; physiological direction left-to-right; by sequence model); MUL_3360, Peroxynitrite isomerase 2 (A0PT73; physiological direction left-to-right; by sequence model)
- Mycobacteroides abscessus (strain ATCC 19977 / DSM 44196 / CCUG 20993 / CIP 104536 / JCM 13569 / NCTC 13031 / TMC 1543 / L948) (Mycobacterium abscessus): MAB_0732c, Peroxynitrite isomerase (B1MI06; physiological direction left-to-right; by sequence model)
- Mycolicibacterium gilvum (strain PYR-GCK) (Mycobacterium gilvum (strain PYR-GCK)): Mflv_0302, Peroxynitrite isomerase 1 (A4T0W5; physiological direction left-to-right; by sequence model); Mflv_1642, Peroxynitrite isomerase 2 (A4T7H3; physiological direction left-to-right; by sequence model)
- Mycolicibacterium paratuberculosis (strain ATCC BAA-968 / K-10) (Mycobacterium paratuberculosis): MAP_2833c, Peroxynitrite isomerase 1 (Q73W27; physiological direction left-to-right; by sequence model); MAP_0643c, Peroxynitrite isomerase 2 (Q743E2; physiological direction left-to-right; by sequence model)
- Mycolicibacterium smegmatis (strain ATCC 700084 / mc(2)155) (Mycobacterium smegmatis): MSMEG_5792, Peroxynitrite isomerase 2 (A0R4D2; physiological direction left-to-right; by sequence model); MSMEG_6574, Peroxynitrite isomerase 1 (A0R6J8; physiological direction left-to-right; by sequence model)
- Mycolicibacterium vanbaalenii (strain DSM 7251 / JCM 13017 / BCRC 16820 / KCTC 9966 / NRRL B-24157 / PYR-1) (Mycobacterium vanbaalenii): Mvan_0449, Peroxynitrite isomerase 1 (A1T297; physiological direction left-to-right; by sequence model); Mvan_5105, Peroxynitrite isomerase 2 (A1TFC6; physiological direction left-to-right; by sequence model)
- Nocardia farcinica (strain IFM 10152): NFA_41140, Peroxynitrite isomerase (Q5YS78; physiological direction left-to-right; by sequence model)
- Nocardioides sp. (strain ATCC BAA-499 / JS614): Noca_4252, Peroxynitrite isomerase (A1SPL4; physiological direction left-to-right; by sequence model)
- Paenarthrobacter aurescens (strain TC1): AAur_2983, Peroxynitrite isomerase (A1R8X8; physiological direction left-to-right; by sequence model)
- Parafrankia sp. (strain EAN1pec): Franean1_6164, Peroxynitrite isomerase (A8LDK0; physiological direction left-to-right; by sequence model)
- Pseudarthrobacter chlorophenolicus (strain ATCC 700700 / DSM 12829 / CIP 107037 / JCM 12360 / KCTC 9906 / NCIMB 13794 / A6) (Arthrobacter chlorophenolicus): Achl_2721, Peroxynitrite isomerase (B8HD40; physiological direction left-to-right; by sequence model)
- Rattus norvegicus (Rat): Thap4, Peroxynitrite isomerase THAP4 (Q642B6; physiological direction left-to-right; by similarity)
- Renibacterium salmoninarum (strain ATCC 33209 / DSM 20767 / JCM 11484 / NBRC 15589 / NCIMB 2235): RSal33209_0970, Peroxynitrite isomerase (A9WNI9; physiological direction left-to-right; by sequence model)
- Rhodococcus jostii (strain RHA1): RHA1_ro05653, Peroxynitrite isomerase 1 (Q0S4V4; physiological direction left-to-right; by sequence model); RHA1_ro04852, Peroxynitrite isomerase 2 (Q0S749; physiological direction left-to-right; by sequence model)
- Salinispora arenicola (strain CNS-205): Sare_0373, Peroxynitrite isomerase (A8LZD6; physiological direction left-to-right; by sequence model)
- Salinispora tropica (strain ATCC BAA-916 / DSM 44818 / JCM 13857 / NBRC 105044 / CNB-440): Strop_0310, Peroxynitrite isomerase (A4X1P5; physiological direction left-to-right; by sequence model)
- Streptomyces avermitilis (strain ATCC 31267 / DSM 46492 / JCM 5070 / NBRC 14893 / NCIMB 12804 / NRRL 8165 / MA-4680): SAV_1365, Peroxynitrite isomerase (Q82ND8; physiological direction left-to-right; by sequence model)
- Streptomyces griseus subsp. griseus (strain JCM 4626 / CBS 651.72 / NBRC 13350 / KCC S-0626 / ISP 5235): SGR_442, Peroxynitrite isomerase (B1VQH0; physiological direction left-to-right; by sequence model)

Literature: PMID:30524950

These participants make up RHEA:63116: peroxynitrite = nitrate
Gene Ontology function: GO:0062213 peroxynitrite isomerase activity
Cross-references: MetaCyc RXN-18723
